A KEGG ortholog group

[Pathways]
Photosynthesis (map00195)
Metabolic pathways (map01100)

[Functional classification]
KEGG Orthology (KO) > Brite Hierarchies > Protein families: metabolism > Photosynthesis proteins
Photosynthesis proteins > Photosystem and electron transport system > Photosystem II (P680 chlorophyll a) [OT] > Other common subunits

Name of this ortholog: photosystem II PsbJ protein
KEGG ortholog K02711
Symbol: psbJ

[Genes in model organisms]
Arabidopsis thaliana (thale cress): psbJ
Oryza sativa japonica (Japanese rice): psbJ
Synechocystis sp. PCC 6803: psbJ
